Occurrence, Cystic dilatation (renal tubule) leads to Decreased, Renal ability to dilute urine
Key event relationship 824, AOP-Wiki
Upstream event: Occurrence, Cystic dilatation (renal tubule)
Downstream event: Decreased, Renal ability to dilute urine

Taxa (evidence): Sprague-Dawley, human

Part of:
- Kidney dysfunction by decreased thyroid hormone (AOP 128)